sporopollenin precursors biosynthesis

Organism: Arabidopsis thaliana
Source: AraCyc PMN 17

Steps:
1. dodecanoyl-CoA + H2O => H+ + dodecanoate + coenzyme A (EC 3.1.2.2; RXN-9627)
   no enzyme is linked to this step in the database
2. dodecanoate + a reduced [NADPH-hemoprotein reductase] + dioxygen => 7-hydroxylaurate + an oxidized [NADPH-hemoprotein reductase] + H2O (EC 1.14.14.130; RXN-12186)
   enzyme: laurate in-chain hydroxylase, encoded by CYP703A2 (AT1G01280)
3. coenzyme A + 7-hydroxylaurate + ATP => 7-hydroxylauroyl-CoA + pyrophosphate + AMP (EC 6.2.1.2, 6.2.1.3; RXN-12184)
   enzyme: fatty acyl-CoA synthetase, encoded by ACOS5 (AT1G62940); evidence: PMID 19218397. Note: ACOS5 (AT1G62940) is an acyl-CoA synthase and is preferentially expressed in the flowers. It is proposed to be involved in sporopollenin monomer biosynthesis. ACOS5 mutant produced no pollen in mature anthers. Pollen wall formation was severely compromised with an apparently lack of sporopollenin. In vitro enzyme assay of the recombinant protein indicated broad substrate specificity for medium- to long-chain fatty acids, with a preference for substituted fatty acids carrying a hydroxyl group at position C8 to C16 [PMID 19218397].
4. 7-hydroxylauroyl-CoA + 3 malonyl-CoA + 2 H+ => 2-(8-hydroxy-2-oxotridecyl)-6-oxopyran-4-olate + 3 CO2 + 4 coenzyme A (RXN-16407)
   no enzyme is linked to this step in the database
5. 2-(8-hydroxy-2-oxotridecyl)-6-oxopyran-4-olate + NADPH + H+ => 2-(2,8-dihydroxytridecyl)-6-oxopyran-4-olate + NADP+ (EC 1.1.1; RXN-16406)
   enzyme: Tetraketide alpha-pyrone reductase 2, encoded by TKPR2 (AT1G68540)
6. 7-hydroxylauroyl-CoA + 2 NADPH + 2 H+ => dodecane-1,7-diol + coenzyme A + 2 NADP+ (EC 1.2.1.84; RXN-16408)
   no enzyme is linked to this step in the database
   follows step 3
7. stearoyl-CoA + H2O => H+ + stearate + coenzyme A (EC 3.1.2.2; RXN-9624)
   no enzyme is linked to this step in the database
8. stearate + dioxygen + a reduced [NADPH-hemoprotein reductase] => 18-hydroxystearate + an oxidized [NADPH-hemoprotein reductase] + H2O (EC 1.14.14.80; RXN-16399)
   enzyme: stearate ω-hydroxylase, encoded by CYP704B1 (AT1G69500); evidence: PMID 19700560. Note: The cDNA of CYP704B1 was expressed in yeast cells. The enzyme activity was demonstrated in an in vitro enzyme assay, where palmitate was transformed to 16-hydroxypalmitate. In addition to palmitate, CYP704B1 also acted on oleate, linoleate, α-linolenate and 9,10-epoxystearate. Laurate was a poor substrate. Phenolics such as cinnamate, p-coumarate, ferulate, sinapate and p-coumaroyl shikimate were not metabolized [PMID 19700560]. CYP704B1 had an anther-specific expression pattern and is highly coexpressed with CYP703A2, an in-chain fatty acid hydroxylase also involved in exine biosynthesis. CYP704B1 mutant plants have impaired pollen walls that lack a normal exine layer [PMID 19700560].
9. 18-hydroxystearate + coenzyme A + ATP => 18-hydroxystearoyl-CoA + pyrophosphate + AMP (EC 6.2.1.3; RXN-16401)
   no enzyme is linked to this step in the database
10. 18-hydroxystearoyl-CoA + 2 NADPH + 2 H+ => 1,18-octadecane-diol + coenzyme A + 2 NADP+ (EC 1.2.1.84; RXN-16405)
   no enzyme is linked to this step in the database
11. oleoyl-CoA + H2O => H+ + oleate + coenzyme A (EC 3.1.2.2; RXN-9666)
   no enzyme is linked to this step in the database
12. oleate + dioxygen + a reduced [NADPH-hemoprotein reductase] => 18-hydroxyoleate + an oxidized [NADPH-hemoprotein reductase] + H2O (EC 1.14.14.80; RXN-16400)
   enzyme: oleate ω-hydroxylase, encoded by CYP704B1 (AT1G69500); evidence: PMID 19700560. Note: The cDNA of CYP704B1 was expressed in yeast cells. The enzyme activity was demonstrated in an in vitro enzyme assay, where palmitate was transformed to 16-hydroxypalmitate. In addition to palmitate, CYP704B1 also acted on oleate, linoleate, α-linolenate and 9,10-epoxystearate. Laurate was a poor substrate. Phenolics such as cinnamate, p-coumarate, ferulate, sinapate and p-coumaroyl shikimate were not metabolized [PMID 19700560]. CYP704B1 had an anther-specific expression pattern and is highly coexpressed with CYP703A2, an in-chain fatty acid hydroxylase also involved in exine biosynthesis. CYP704B1 mutant plants have impaired pollen walls that lack a normal exine layer [PMID 19700560].
13. 18-hydroxyoleate + coenzyme A + ATP => 18-hydroxyoleoyl-CoA + pyrophosphate + AMP (EC 6.2.1.3; RXN-16402)
   no enzyme is linked to this step in the database
14. 18-hydroxyoleoyl-CoA + 2 NADPH + 2 H+ => (9Z)-octadec-9-ene-1,18-diol + coenzyme A + 2 NADP+ (EC 1.2.1.84; RXN-16404)
   no enzyme is linked to this step in the database
15. palmitoyl-CoA + H2O => H+ + palmitate + coenzyme A (EC 3.1.2.2; PALMITOYL-COA-HYDROLASE-RXN)
   enzyme: palmitoyl-CoA hydrolase, encoded by AT5G47350, AT1G52191, AT2G29590, AT1G04290, AT3G16175, AT2G30720, AT4G17483, AT5G48370, AT3G09405, AT4G33540
16. palmitate + dioxygen + a reduced [NADPH-hemoprotein reductase] => 16-hydroxypalmitate + an oxidized [NADPH-hemoprotein reductase] + H2O (EC 1.14.14.80; RXN-16398)
   enzyme: palmitate ω-hydroxylase, encoded by CYP704B1 (AT1G69500); evidence: PMID 19700560. Note: The cDNA of CYP704B1 was expressed in yeast cells. The enzyme activity was demonstrated in an in vitro enzyme assay, where palmitate was transformed to 16-hydroxypalmitate. In addition to palmitate, CYP704B1 also acted on oleate, linoleate, α-linolenate and 9,10-epoxystearate. Laurate was a poor substrate. Phenolics such as cinnamate, p-coumarate, ferulate, sinapate and p-coumaroyl shikimate were not metabolized [PMID 19700560]. CYP704B1 had an anther-specific expression pattern and is highly coexpressed with CYP703A2, an in-chain fatty acid hydroxylase also involved in exine biosynthesis. CYP704B1 mutant plants have impaired pollen walls that lack a normal exine layer [PMID 19700560].
17. 16-hydroxypalmitate + coenzyme A + ATP => 16-hydroxypalmitoyl-CoA + pyrophosphate + AMP (EC 6.2.1.3; RXN-16389)
   no enzyme is linked to this step in the database
18. 16-hydroxypalmitoyl-CoA + 2 NADPH + 2 H+ => 1,16-hexadecane-diol + coenzyme A + 2 NADP+ (EC 1.2.1.84; RXN-16403)
   no enzyme is linked to this step in the database

Genes (44): CYP703A2, ACOS5, TKPR2, CYP704B1, AT5G47350, AT1G52191, AT2G29590, AT1G04290, AT3G16175, AT2G30720, AT4G17483, AT5G48370, AT3G09405, AT4G33540, AAE1, AAE11, AAE7, AT3G06460, AT2G47245, AAE13, LACS7, LACS4, AT4G11030, LACS1, LACS8, LACS3, LACS2, LACS9, LACS6, AT4G10030, AT3G52570, AT4G00520, AT3G61200, AT1G01710, FAR1, CER4, FAR7, FAR5, FAR4, AT1G25460, DRL1, AT4G00040, LAP5, LAP6

Identifier: PWY-6733
Pathway class: Metabolic Clusters; Plant Cell Structures
References: PMID 21193572, 14756310, 14713155, 17496121, 19700560, 19218397, 9351246, 21193570

Summary:
Supporting evidence for this pathway in Arabidopsis thaliana col: Enzyme(s) that catalyzes one or more of the key reactions in this pathway were predicted in Arabidopsis thaliana col. Summary from MetaCyc: General Background The pollen grain wall in most plant species has the same basic structure, although the size, shape and external morphology are species-specific. It consists of an outer and inner layer, called the exine and intine, respectively. The exine consists of an outer sculptured portion, the sexine, and a simpler inner layer, the nexine. The sculptured sexine is made up of radially directed rods, the bacula, which have enlarged heads that fuse to form a patterned wall, and the tectum, which is the outermost edge of the exine. The exine wall has important roles in protecting the pollen from various environmental stresses and bacterial attacks when it moves from the anther to the stigma, and in the species-specific adhesion of pollen grains to the female stigma cells [PMID 14756310]. The interstices of the exine are coated with a sticky hydrophobic lipidic and proteinaceous layer known as the tryphine or pollen coat. A mojor component of the tryphine is sporopollenin - a complex polymer that confers physical strength, chemical inertness and elasticity to the exine. The chemical composition of sporopollenin remains poorly characterized due to its extreme resistance to chemical and biological degradations. However limited data indicates the presence of aliphatic polyhydroxy compounds and phenolic hydroxyl groups [PMID 14713155]. Several genes and their encoded enzymes involved in sporopollenin biosynthesis have been identified in the recent years [PMID 21193572, 19700560, 21193570, 17496121, 19218397]. The genetic and biochemical data further suggest that sporopollenin components include hydroxylated fatty acids and their derived tetraketide α-pyrones. The sporopollenin components are presumably coupled with ester and ether linkages. Nonetheless, the exact chemical nature of the sporopollenin polymer and its components still remains to be elucidated. For example, although in vitro enzyme characterization supports the presence of tetraketide α-pyrones, their occurrence has not been reported in Arabidopsis. About This Pathway The pathway starts with fatty acids synrthesized in the plastid - dodecanoate, palmitate, stearate and oleate. These fatty acids are exported from the plastid and imported into the endoplasmic reticulum (ER) in their CoA-activated forms. Once they enter the ER, they are believed to be hydrolyzed to free fatty acids that are hydroxylated by P450 fatty acid monooxygenases. Two routes have been described. Laurate (C12:0) is hydroxylated at position 7 by a dedicated monooxygenase, encoded by the CYP703A2 gene [PMID 17496121]. The other three fatty acids are hydroxylated at the ω position by long-chain fatty acid ω-hydroxylase, encoded by CYP704B1 [PMID 19700560]. Once hydroxylated, the fatty acids are again esterified to coenzyme A in a reaction catalyzed by the fatty acyl-CoA synthetase encoded by ACOS5 [PMID 19218397] and exported from the ER to the cytosol.. The processes in the cytosol are not well understood, but a few enzymes are known to be involved. The alcohol-forming fatty acyl-CoA reductase encoded by the AT3G11980 gene is absoltely required, and is assumed to convert the hydroxylated fatty acyl-CoAs to fatty alcohols [PMID 9351246]. 7-hydroxylauroyl-CoA is also the substrate for the tetraketide α-pyrone synthases encoded by PKSA and PKSB, which convert it to the tetraketide α-pyrone 2-(8-hydroxy-2-oxotridecyl)-6-oxopyran-4-olate [PMID 21193570]. The genes involved in this pathway, CYP704B1, CYP703A2, ACOS5, PKSA, PKSB, TKPR1 and TKPR2, are tightly co-expressed.
